# chymase
EC 3.4.21.39
Class: Hydrolases > Acting on peptide bonds (peptidases) > Serine endopeptidases
Also called: mast cell protease I; skeletal muscle protease; skin chymotryptic proteinase; mast cell serine proteinase; skeletal muscle (SK) protease

Reaction:
- Preferential cleavage: Phe! > Tyr! > Trp! > Leu!

Comment:
- In mast cell granules. In peptidase family S1 (trypsin family)

Orthologs:
- chymase (CMA1, K01329): human CMA1

History:
- EC 3.4.21.39 created 1981

References:
- Woodbury RG et al. Mast cell proteases. Methods Enzymol 80 Pt C:588-609 (1981) PMID:7043202
- Powers JC et al. Mammalian chymotrypsin-like enzymes. Comparative reactivities of rat mast cell proteases, human and dog skin chymases, and human cathepsin G with peptide 4-nitroanilide substrates and with peptide chloromethyl ketone and sulfonyl fluoride inhibitors. Biochemistry 24:2048-58 (1985) PMID:3893542
- Johnson LA et al. Purification to homogeneity of the human skin chymotryptic proteinase "chymase". Anal Biochem 155:358-64 (1986) PMID:2425663
